Pathway figure: An update on brown adipose tissue biology: a discussion of recent findings
Paper: An update on brown adipose tissue biology: a discussion of recent findings. Rafael C. Gaspar, et al. Am J Physiol Endocrinol Metab. 2021 Mar 1;320(3):E488-E495. PMC7988785, F1
Possible Homo sapiens genes, matched automatically to the figure's text: IL17RC, TGFBI, FGF6, FGF9, FGF21, CXCL14

Caption: Schematic figure summarizing the recent studies involving brown adipose tissue thermogenesis and secretome. The classical pathway involved in the thermogenesis process is initiated with a central stimulus (cold/food) where noradrenaline is released and activates the β3-adrenergic receptor (β3-AR), leading to cyclic adenosine monophosphate (cAMP)/protein kinase A (PKA) pathway and heat production/thermogenesis through mitochondrial uncoupling by uncoupling protein 1 (UCP1). Variations in plasma leptin concentrations are associated with changes in catecholamine concentrations, contributing to diet-induced thermogenesis. The branched-chain amino acids (BCAA) oxidation in mitochondria makes an important contribution to brown adipose tissue (BAT) thermogenesis. Calsyntenin 3β (CLSTN3β) are proteins located in the endoplasmic reticulum responsible for inducing the secretion of calcium-binding protein B (S100b), which will stimulate sympathetic innervation growth. In addition, γδ T cells contribute to the increase in sympathetic innervation through the interleukin-17F (IL-17F)/ interleukin-17 receptor C (IL-17RC)/transforming growth factor-beta 1 (TGFβ1) axis, highlighting the importance of immune cells in the control of adipocyte metabolism. The drug mirabegron has been described in the activation of β3-AR in humans, contributing to BAT glucose uptake and whole body glucose homeostasis and energy expenditure. Leptin stimulates adrenal medulla activation and contributes to the regulation of postprandial thermogenesis by the actions of catecholamines. Emerging “batokines” also drive signals to other metabolic tissues, contributing to body homeostasis. Recently described “batokines” are myostatin, fibroblast growth factors 6/9 (FGF6/9), fibroblast growth factors 21 (FGF21), 12,13-dihydroxy-9Z-octadecenoic acid (12,13/diHOME), C-X-C motif chemokine ligand-14 (CXCL14), and ependymin-related protein 1 (EPDR1); however, a recent human secretome identified 101 batokines, and it is probable the role of these “batokines” will be described in the near future. TCA, tricarboxylic acid cycle. We would like to thank SMART Servier for the images used in the figure of this manuscript (https://smart.servier.com).
